Pathway figure: NAA as a selective, alternative cytoplasmic and nuclear acetyl-CoA source
Paper: Acetate Revisited: A Key Biomolecule at the Nexus of Metabolism, Epigenetics, and Oncogenesis – Part 2: Acetate and ACSS2 in Health and Disease. John R. Moffett, et al. Front Physiol. 2020;11:580171. PMC7693462, Figure 6
Candidate Homo sapiens genes, from OCR of the figure and alias matching: ASPA, ASPNAT, CIC, ACSS2, ACLY

Caption: NAA as a selective, alternative cytoplasmic and nuclear acetyl-CoA source. Reduced citrate synthase activity in cancer cells may result in increased NAA synthesis and export from mitochondria. Citrate (red pathway) and NAA (blue pathway) are synthesized from acetyl-CoA in cancer cell mitochondria. Both citrate and NAA are exported from mitochondria to the cytoplasm. The transporter that moves NAA out of the mitochondrial matrix is not known, but the most likely candidate is the dicarboxylate transporter (DIC). Citrate is converted in the cytoplasm into acetyl-CoA, which can then be used for lipid synthesis as well as protein acetylation reactions in the cytoplasm and nucleus. NAA represents an alternative pathway that may allow for transport of acetate groups out of mitochondria, especially under hypoxic conditions when citrate synthase activity is reduced. The portion of the citric acid cycle between citrate and alpha ketoglutarate is reduced (gray lines), and the enzyme aspartate aminotransferase supplies alpha-ketoglutarate from glutamine via glutamate (glutaminolysis). After synthesis, NAA is transported to the cytoplasm and is converted to acetate and aspartate by ASPA. Subsequently, acetate plus CoA are converted to acetyl-CoA by ACSS2. This may represent a salvage pathway for delivering acetyl-CoA from cancer cell mitochondria under hypoxic conditions, when citric acid cycle and citrate synthase activities are reduced. Additionally, ACSS2 provides for a pathway to specific transcription factor acetylation by its selective complex formation with certain transcription factor complexes such as hypoxia inducible factor 2α (). AAT, aspartate aminotransferase; ACSS2, acyl coenzyme A synthetase short-chain family member 2; ACLY, ATP-citrate lyase; ASPA, aspartoacylase; CS, citrate synthase; CIC, citrate carrier; DIC, dicarboxylate transporter (SCL25A10); IDH, isocitrate dehydrogenase; PDH, pyruvate dehydrogenase; and NAT8L, aspartate N-acetyltransferase (aka NAA synthase).
